Pathway: LPS lipid A biosynthesis
Organism: Escherichia coli O157:H7

Class: Bacterial outer membrane biogenesis

Member: Bifunctional protein GlmU, gene glmU (Z5228), UniProt P0ACC8, EC 2.7.7.23, 2.3.1.157
  alpha-D-glucosamine 1-phosphate + acetyl-CoA = N-acetyl-alpha-D-glucosamine 1-phosphate + CoA + H(+) [RHEA:13725]
  N-acetyl-alpha-D-glucosamine 1-phosphate + UTP + H(+) = UDP-N-acetyl-alpha-D-glucosamine + diphosphate [RHEA:13509]
  Cofactors: Mg(2+)
  Location: Cytoplasm
  Evidence for the pathway: by sequence model
